RPS2P8 (Homo sapiens): relations recorded in Comparative Toxicogenomics Database

RPS2P8 is affected by chloropicrin [PMID 26352163, 28476498].